phosphoribosylanthranilate isomerase
Rhea reaction RHEA:21540 (part 1 of 2)

Enzyme classification: EC 5.3.1.24, phosphoribosylanthranilate isomerase
Equation: N-(5-phospho-beta-D-ribosyl)anthranilate = 1-(2-carboxyphenylamino)-1-deoxy-D-ribulose 5-phosphate
Left side:
- N-(5-phospho-beta-D-ribosyl)anthranilate [N-(5-phosphonato-β-D-ribosyl)anthranilate]: CHEBI:18277; formula C12H13NO9P, charge -3; SMILES O=C([O-])c1ccccc1N[C@@H]1O[C@H](COP(=O)([O-])[O-])[C@@H](O)[C@H]1O
Right side:
- 1-(2-carboxyphenylamino)-1-deoxy-D-ribulose 5-phosphate [1-(2-carboxylatophenylamino)-1-deoxy-D-ribulose 5-phosphate(3−)]: CHEBI:58613; formula C12H13NO9P, charge -3; SMILES O=C([O-])c1ccccc1NCC(=O)[C@H](O)[C@H](O)COP(=O)([O-])[O-]
Reaction SMILES (left to right): O=C([O-])C1=CC=CC=C1N[C@@H]1O[C@H](COP(=O)([O-])[O-])[C@@H](O)[C@H]1O>>O=C([O-])C1=CC=CC=C1NCC(=O)[C@H](O)[C@H](O)COP(=O)([O-])[O-]
Status: approved, chemically balanced.
Gene Ontology function: GO:0004640 phosphoribosylanthranilate isomerase activity
Cross-references: EcoCyc PRAISOM-RXN; MetaCyc PRAISOM-RXN; KEGG R03509

Enzymes curated in Swiss-Prot (366 proteins, 363 organisms):
- Streptomyces coelicolor (strain ATCC BAA-471 / A3(2) / M145): priA, Phosphoribosyl isomerase A (P16250; experimental; PMID:15654319)
- Acaryochloris marina (strain MBIC 11017): trpF, N-(5'-phosphoribosyl)anthranilate isomerase (B0CA72; by sequence model)
- Acetivibrio thermocellus (strain ATCC 27405 / DSM 1237 / JCM 9322 / NBRC 103400 / NCIMB 10682 / NRRL B-4536 / VPI 7372) (Clostridium thermocellum): trpF, N-(5'-phosphoribosyl)anthranilate isomerase (A3DDS6; by sequence model)
- Acidiphilium cryptum (strain JF-5): trpF, N-(5'-phosphoribosyl)anthranilate isomerase (A5FZ94; by sequence model)
- Acidithiobacillus ferrooxidans (strain ATCC 23270 / DSM 14882 / CIP 104768 / NCIMB 8455) (Ferrobacillus ferrooxidans (strain ATCC 23270)): trpF, N-(5'-phosphoribosyl)anthranilate isomerase (B7J4T0; by sequence model)
- Acinetobacter calcoaceticus: trpF, N-(5'-phosphoribosyl)anthranilate isomerase (P16923)
- Aeropyrum pernix (strain ATCC 700893 / DSM 11879 / JCM 9820 / NBRC 100138 / K1): trpF, N-(5'-phosphoribosyl)anthranilate isomerase (Q9Y8T6)
- Afipia carboxidovorans (strain ATCC 49405 / DSM 1227 / KCTC 32145 / OM5) (Oligotropha carboxidovorans): trpF, N-(5'-phosphoribosyl)anthranilate isomerase (B6JCP1; by sequence model)
- Agrobacterium fabrum (strain C58 / ATCC 33970) (Agrobacterium tumefaciens (strain C58)): trpF, N-(5'-phosphoribosyl)anthranilate isomerase (Q8UJB1; by sequence model)
- Alcanivorax borkumensis (strain ATCC 700651 / DSM 11573 / NCIMB 13689 / SK2): trpF, N-(5'-phosphoribosyl)anthranilate isomerase (Q0VPI8; by sequence model)
- Aquifex aeolicus (strain VF5): trpF, N-(5'-phosphoribosyl)anthranilate isomerase (O67853)
- Arabidopsis thaliana (Mouse-ear cress): PAI1, N-(5'-phosphoribosyl)anthranilate isomerase 1, chloroplastic (Q42440; physiological direction left-to-right; curator inference; PMID:7773017); PAI2, N-(5'-phosphoribosyl)anthranilate isomerase 2, chloroplastic (Q42527); PAI3, N-(5'-phosphoribosyl)anthranilate isomerase 3, chloroplastic (Q8LPI9)
- Archaeoglobus fulgidus (strain ATCC 49558 / DSM 4304 / JCM 9628 / NBRC 100126 / VC-16): trpF, N-(5'-phosphoribosyl)anthranilate isomerase (O28671)
- Aspergillus awamori (Black koji mold): trpC, Multifunctional tryptophan biosynthesis protein (P18483)
- Aspergillus nidulans (strain FGSC A4 / ATCC 38163 / CBS 112.46 / NRRL 194 / M139) (Emericella nidulans): trpC, Multifunctional tryptophan biosynthesis protein (P06531)
- Aspergillus niger: trpC, Multifunctional tryptophan biosynthesis protein (P05328)
- Azorhizobium caulinodans (strain ATCC 43989 / DSM 5975 / JCM 20966 / LMG 6465 / NBRC 14845 / NCIMB 13405 / ORS 571): trpF, N-(5'-phosphoribosyl)anthranilate isomerase (A8HQ40; by sequence model)
- Azotobacter vinelandii (strain DJ / ATCC BAA-1303): trpF, N-(5'-phosphoribosyl)anthranilate isomerase (C1DQD4; by sequence model)
- Bacillus anthracis: trpF, N-(5'-phosphoribosyl)anthranilate isomerase (Q81TL9; by sequence model)
- Bacillus anthracis (strain A0248): trpF, N-(5'-phosphoribosyl)anthranilate isomerase (C3P3T9; by sequence model)
- Bacillus anthracis (strain CDC 684 / NRRL 3495): trpF, N-(5'-phosphoribosyl)anthranilate isomerase (C3LAV9; by sequence model)
- Bacillus cereus (strain 03BB102): trpF, N-(5'-phosphoribosyl)anthranilate isomerase (C1ELE9; by sequence model)
- Bacillus cereus (strain AH187): trpF, N-(5'-phosphoribosyl)anthranilate isomerase (B7I0F1; by sequence model)
- Bacillus cereus (strain AH820): trpF, N-(5'-phosphoribosyl)anthranilate isomerase (B7JES9; by sequence model)
- Bacillus cereus (strain ATCC 10987 / NRS 248): trpF, N-(5'-phosphoribosyl)anthranilate isomerase (Q73BQ8; by sequence model)
- Bacillus cereus (strain ATCC 14579 / DSM 31 / CCUG 7414 / JCM 2152 / NBRC 15305 / NCIMB 9373 / NCTC 2599 / NRRL B-3711): trpF, N-(5'-phosphoribosyl)anthranilate isomerase (Q81GG6; by sequence model)
- Bacillus cereus (strain B4264): trpF, N-(5'-phosphoribosyl)anthranilate isomerase (B7HH00; by sequence model)
- Bacillus cereus (strain G9842): trpF, N-(5'-phosphoribosyl)anthranilate isomerase (B7IM75; by sequence model)
- Bacillus cereus (strain Q1): trpF, N-(5'-phosphoribosyl)anthranilate isomerase (B9IU37; by sequence model)
- Bacillus cereus (strain ZK / E33L): trpF, N-(5'-phosphoribosyl)anthranilate isomerase (Q63EC8; by sequence model)
- Bacillus licheniformis (strain ATCC 14580 / DSM 13 / JCM 2505 / CCUG 7422 / NBRC 12200 / NCIMB 9375 / NCTC 10341 / NRRL NRS-1264 / Gibson 46): trpF, N-(5'-phosphoribosyl)anthranilate isomerase (Q65I34; by sequence model)
- Bacillus mycoides (strain KBAB4) (Bacillus weihenstephanensis): trpF, N-(5'-phosphoribosyl)anthranilate isomerase (A9VJW1; by sequence model)
- Bacillus subtilis (strain 168): trpF, N-(5'-phosphoribosyl)anthranilate isomerase (P20167)
- Bacillus thuringiensis (strain Al Hakam): trpF, N-(5'-phosphoribosyl)anthranilate isomerase (A0RB63; by sequence model)
- Bacillus thuringiensis subsp. konkukian (strain 97-27): trpF, N-(5'-phosphoribosyl)anthranilate isomerase (Q6HLU5; by sequence model)
- Bacillus velezensis (strain DSM 23117 / BGSC 10A6 / LMG 26770 / FZB42) (Bacillus amyloliquefaciens subsp. plantarum): trpF, N-(5'-phosphoribosyl)anthranilate isomerase (A7Z617; by sequence model)
- Beijerinckia indica subsp. indica (strain ATCC 9039 / DSM 1715 / NCIMB 8712): trpF, N-(5'-phosphoribosyl)anthranilate isomerase (B2IKV4; by sequence model)
- Bordetella avium (strain 197N): trpF, N-(5'-phosphoribosyl)anthranilate isomerase (Q2KYM1; by sequence model)
- Bordetella bronchiseptica (strain ATCC BAA-588 / NCTC 13252 / RB50) (Alcaligenes bronchisepticus): trpF, N-(5'-phosphoribosyl)anthranilate isomerase (Q7WKG8; by sequence model)
- Bordetella parapertussis (strain 12822 / ATCC BAA-587 / NCTC 13253): trpF, N-(5'-phosphoribosyl)anthranilate isomerase (Q7W923; by sequence model)
- Bordetella pertussis (strain Tohama I / ATCC BAA-589 / NCTC 13251): trpF, N-(5'-phosphoribosyl)anthranilate isomerase (Q7VY68; by sequence model)
- Bordetella petrii (strain ATCC BAA-461 / DSM 12804 / CCUG 43448 / CIP 107267 / Se-1111R): trpF, N-(5'-phosphoribosyl)anthranilate isomerase (A9IRJ9; by sequence model)
- Bradyrhizobium diazoefficiens (strain JCM 10833 / BCRC 13528 / IAM 13628 / NBRC 14792 / USDA 110): trpF, N-(5'-phosphoribosyl)anthranilate isomerase (Q89WE6; by sequence model)
- Bradyrhizobium sp. (strain BTAi1 / ATCC BAA-1182): trpF, N-(5'-phosphoribosyl)anthranilate isomerase (A5E8A5; by sequence model)
- Bradyrhizobium sp. (strain ORS 278): trpF, N-(5'-phosphoribosyl)anthranilate isomerase (A4YJI7; by sequence model)
- Brevibacillus brevis (strain 47 / JCM 6285 / NBRC 100599): trpF, N-(5'-phosphoribosyl)anthranilate isomerase (C0ZCE4; by sequence model)
- Brucella abortus (strain 2308): trpF, N-(5'-phosphoribosyl)anthranilate isomerase (Q2YQW4; by sequence model)
- Brucella abortus (strain S19): trpF, N-(5'-phosphoribosyl)anthranilate isomerase (B2S9A6; by sequence model)
- Brucella abortus biovar 1 (strain 9-941): trpF, N-(5'-phosphoribosyl)anthranilate isomerase (Q57AE9; by sequence model)
- Brucella canis (strain ATCC 23365 / NCTC 10854 / RM-666): trpF, N-(5'-phosphoribosyl)anthranilate isomerase (A9M9U3; by sequence model)
- Brucella melitensis biotype 1 (strain ATCC 23456 / CCUG 17765 / NCTC 10094 / 16M): trpF, N-(5'-phosphoribosyl)anthranilate isomerase (P67003; by sequence model)
- Brucella melitensis biotype 2 (strain ATCC 23457): trpF, N-(5'-phosphoribosyl)anthranilate isomerase (C0RFZ5; by sequence model)
- Brucella suis (strain ATCC 23445 / NCTC 10510): trpF, N-(5'-phosphoribosyl)anthranilate isomerase (B0CJK9; by sequence model)
- Brucella suis biovar 1 (strain 1330): trpF, N-(5'-phosphoribosyl)anthranilate isomerase (P67004; by sequence model)
- Buchnera aphidicola subsp. Acyrthosiphon pisum (strain APS) (Acyrthosiphon pisum symbiotic bacterium): trpC, Tryptophan biosynthesis protein TrpCF (P57366)
- Buchnera aphidicola subsp. Baizongia pistaciae (strain Bp): trpC, Tryptophan biosynthesis protein TrpCF (P59459)
- Buchnera aphidicola subsp. Diuraphis noxia: trpC, Tryptophan biosynthesis protein TrpCF (O68427)
- Buchnera aphidicola subsp. Schizaphis graminum (strain Sg): trpC, Tryptophan biosynthesis protein TrpCF (P42393)
- Buchnera aphidicola subsp. Schlechtendalia chinensis: trpC, Tryptophan biosynthesis protein TrpCF (Q44603)
- Caldanaerobacter subterraneus subsp. tengcongensis (strain DSM 15242 / JCM 11007 / NBRC 100824 / MB4) (Thermoanaerobacter tengcongensis): trpF, N-(5'-phosphoribosyl)anthranilate isomerase (Q8R9M8; by sequence model)
- Campylobacter jejuni (strain RM1221): trpF, N-(5'-phosphoribosyl)anthranilate isomerase (Q5HWC0; by sequence model)
- Campylobacter jejuni subsp. jejuni serotype O:2 (strain ATCC 700819 / NCTC 11168): trpF, N-(5'-phosphoribosyl)anthranilate isomerase (Q9PIF3; by sequence model)
- Campylobacter jejuni subsp. jejuni serotype O:6 (strain 81116 / NCTC 11828): trpF, N-(5'-phosphoribosyl)anthranilate isomerase (A8FKD6; by sequence model)
- Candida albicans (strain SC5314 / ATCC MYA-2876) (Yeast): TRP1, N-(5'-phosphoribosyl)anthranilate isomerase (P43073)
- Candida glabrata (strain ATCC 2001 / BCRC 20586 / JCM 3761 / NBRC 0622 / NRRL Y-65 / CBS 138) (Yeast) (Nakaseomyces glabratus): TRP1, N-(5'-phosphoribosyl)anthranilate isomerase (P50857)
- Caulobacter sp. (strain K31): trpF, N-(5'-phosphoribosyl)anthranilate isomerase (B0T692; by sequence model)
- Caulobacter vibrioides (strain ATCC 19089 / CIP 103742 / CB 15) (Caulobacter crescentus): trpF, N-(5'-phosphoribosyl)anthranilate isomerase (P12289)
- Cellvibrio japonicus (strain Ueda107) (Pseudomonas fluorescens subsp. cellulosa): trpF, N-(5'-phosphoribosyl)anthranilate isomerase (B3PFN8; by sequence model)
- Cereibacter sphaeroides (strain ATCC 17023 / DSM 158 / JCM 6121 / CCUG 31486 / LMG 2827 / NBRC 12203 / NCIMB 8253 / ATH 2.4.1.) (Rhodobacter sphaeroides): trpF, N-(5'-phosphoribosyl)anthranilate isomerase (Q9X4E3)
- Cereibacter sphaeroides (strain ATCC 17029 / ATH 2.4.9) (Rhodobacter sphaeroides): trpF, N-(5'-phosphoribosyl)anthranilate isomerase (A3PPV2; by sequence model)
- Chelativorans sp. (strain BNC1): trpF, N-(5'-phosphoribosyl)anthranilate isomerase (Q11KK8; by sequence model)
- Chlamydia caviae (strain ATCC VR-813 / DSM 19441 / 03DC25 / GPIC) (Chlamydophila caviae): trpF, N-(5'-phosphoribosyl)anthranilate isomerase (Q822W4; by sequence model)
- Chlamydia felis (strain Fe/C-56) (Chlamydophila felis): trpF, N-(5'-phosphoribosyl)anthranilate isomerase (Q254S9; by sequence model)
- Chlamydia muridarum (strain MoPn / Nigg): trpF, N-(5'-phosphoribosyl)anthranilate isomerase (Q9PK67)
- Chlamydia trachomatis serovar A (strain ATCC VR-571B / DSM 19440 / HAR-13): trpF, N-(5'-phosphoribosyl)anthranilate isomerase (Q3KM33; by sequence model)
- Chlamydia trachomatis serovar D (strain ATCC VR-885 / DSM 19411 / UW-3/Cx): trpF, N-(5'-phosphoribosyl)anthranilate isomerase (O84331)
- Chlamydia trachomatis serovar L2 (strain ATCC VR-902B / DSM 19102 / 434/Bu): trpF, N-(5'-phosphoribosyl)anthranilate isomerase (B0B7P4; by sequence model)
- Chlamydia trachomatis serovar L2b (strain UCH-1/proctitis): trpF, N-(5'-phosphoribosyl)anthranilate isomerase (B0BBV9; by sequence model)
- Chlorobaculum parvum (strain DSM 263 / NCIMB 8327) (Chlorobium vibrioforme subsp. thiosulfatophilum): trpF, N-(5'-phosphoribosyl)anthranilate isomerase (B3QMF2; by sequence model)
- Chlorobaculum tepidum (strain ATCC 49652 / DSM 12025 / NBRC 103806 / TLS) (Chlorobium tepidum): trpF, N-(5'-phosphoribosyl)anthranilate isomerase (Q8KEH1; by sequence model)
- Chlorobium chlorochromatii (strain CaD3): trpF, N-(5'-phosphoribosyl)anthranilate isomerase (Q3AQC1; by sequence model)
- Chlorobium luteolum (strain DSM 273 / BCRC 81028 / 2530) (Pelodictyon luteolum): trpF, N-(5'-phosphoribosyl)anthranilate isomerase (Q3B533; by sequence model)
- Chlorobium phaeobacteroides (strain BS1): trpF, N-(5'-phosphoribosyl)anthranilate isomerase (B3EKM6; by sequence model)
- Chlorobium phaeobacteroides (strain DSM 266 / SMG 266 / 2430): trpF, N-(5'-phosphoribosyl)anthranilate isomerase (A1BEZ1; by sequence model)
- Chlorobium phaeovibrioides (strain DSM 265 / 1930) (Prosthecochloris vibrioformis (strain DSM 265)): trpF, N-(5'-phosphoribosyl)anthranilate isomerase (A4SF78; by sequence model)
- Chloroherpeton thalassium (strain ATCC 35110 / GB-78): trpF, N-(5'-phosphoribosyl)anthranilate isomerase (B3QS44; by sequence model)
- Chromohalobacter israelensis (strain ATCC BAA-138 / DSM 3043 / CIP 106854 / NCIMB 13768 / 1H11) (Chromohalobacter salexigens): trpF, N-(5'-phosphoribosyl)anthranilate isomerase (Q1QY43; by sequence model)
- Citrifermentans bemidjiense (strain ATCC BAA-1014 / DSM 16622 / JCM 12645 / Bem) (Geobacter bemidjiensis): trpF, N-(5'-phosphoribosyl)anthranilate isomerase (B5EBV0; by sequence model)
- Clostridium acetobutylicum (strain ATCC 824 / DSM 792 / JCM 1419 / IAM 19013 / LMG 5710 / NBRC 13948 / NRRL B-527 / VKM B-1787 / 2291 / W): trpF, N-(5'-phosphoribosyl)anthranilate isomerase (Q97EF4; by sequence model)
- Clostridium beijerinckii (strain ATCC 51743 / NCIMB 8052) (Clostridium acetobutylicum): trpF, N-(5'-phosphoribosyl)anthranilate isomerase (A6LU95; by sequence model)
- Clostridium kluyveri (strain ATCC 8527 / DSM 555 / NBRC 12016 / NCIMB 10680 / K1): trpF, N-(5'-phosphoribosyl)anthranilate isomerase (A5N7N9; by sequence model)
- Clostridium kluyveri (strain NBRC 12016): trpF, N-(5'-phosphoribosyl)anthranilate isomerase (B9E150; by sequence model)
- Cochliobolus heterostrophus (Southern corn leaf blight fungus) (Bipolaris maydis): TRP1, Multifunctional tryptophan biosynthesis protein (Q92411)
- Corynebacterium glutamicum (strain ATCC 13032 / DSM 20300 / JCM 1318 / BCRC 11384 / CCUG 27702 / LMG 3730 / NBRC 12168 / NCIMB 10025 / NRRL B-2784 / 534): trpC, Tryptophan biosynthesis protein TrpCF (P06560)
- Crocosphaera subtropica (strain ATCC 51142 / BH68) (Cyanothece sp. (strain ATCC 51142)): trpF, N-(5'-phosphoribosyl)anthranilate isomerase (B1WT19; by sequence model)
- Cryptococcus deneoformans (strain B-3501A) (Cryptococcus neoformans var. neoformans serotype D): TRP1, Multifunctional tryptophan biosynthesis protein (P0CN87)
- Cryptococcus deneoformans (strain JEC21 / ATCC MYA-565) (Cryptococcus neoformans var. neoformans serotype D): TRP1, Multifunctional tryptophan biosynthesis protein (P0CN86)
- Cryptococcus neoformans (strain H99 / ATCC 208821 / CBS 10515 / FGSC 9487) (Cryptococcus neoformans var. grubii serotype A): TRP1, Multifunctional tryptophan biosynthesis protein (P27710)
- Dechloromonas aromatica (strain RCB): trpF, N-(5'-phosphoribosyl)anthranilate isomerase (Q47HQ6; by sequence model)
- Dehalococcoides mccartyi (strain ATCC BAA-2266 / KCTC 15142 / 195) (Dehalococcoides ethenogenes (strain 195)): trpF, N-(5'-phosphoribosyl)anthranilate isomerase (Q3Z6G4; by sequence model)
- Dehalococcoides mccartyi (strain CBDB1): trpF, N-(5'-phosphoribosyl)anthranilate isomerase (Q3ZZ13; by sequence model)
- Deinococcus radiodurans (strain ATCC 13939 / DSM 20539 / JCM 16871 / CCUG 27074 / LMG 4051 / NBRC 15346 / NCIMB 9279 / VKM B-1422 / R1): trpF, N-(5'-phosphoribosyl)anthranilate isomerase (Q9RY28; by sequence model)
- Desulfatibacillum aliphaticivorans: trpF, N-(5'-phosphoribosyl)anthranilate isomerase (B8FA39; by sequence model)
- Desulfitobacterium hafniense (strain DSM 10664 / DCB-2): trpF, N-(5'-phosphoribosyl)anthranilate isomerase (B8FVH4; by sequence model)
- Desulfitobacterium hafniense (strain Y51): trpF, N-(5'-phosphoribosyl)anthranilate isomerase (Q24SK5; by sequence model)
- Desulforamulus reducens (strain ATCC BAA-1160 / DSM 100696 / MI-1) (Desulfotomaculum reducens): trpF, N-(5'-phosphoribosyl)anthranilate isomerase (A4J148; by sequence model)
- Desulforudis audaxviator (strain MP104C): trpF, N-(5'-phosphoribosyl)anthranilate isomerase (B1I3Z6; by sequence model)
- Desulfovibrio desulfuricans (strain ATCC 27774 / DSM 6949 / MB): trpF, N-(5'-phosphoribosyl)anthranilate isomerase (B8J162; by sequence model)
- Endomicrobium trichonymphae: trpF, N-(5'-phosphoribosyl)anthranilate isomerase (B1GZC1; by sequence model)
- Eremothecium gossypii (strain ATCC 10895 / CBS 109.51 / FGSC 9923 / NRRL Y-1056) (Yeast) (Ashbya gossypii): TRP1, N-(5'-phosphoribosyl)anthranilate isomerase (Q757J9)
- Erythrobacter litoralis (strain HTCC2594): trpF, N-(5'-phosphoribosyl)anthranilate isomerase (Q2N9N2; by sequence model)
- Escherichia coli (strain K12): trpC, Tryptophan biosynthesis protein TrpCF (P00909)
- Escherichia coli O157:H7: trpC, Tryptophan biosynthesis protein TrpCF (Q8X7B7)
- Geobacillus thermodenitrificans (strain NG80-2): trpF, N-(5'-phosphoribosyl)anthranilate isomerase (A4IQ83; by sequence model)
- Geobacter metallireducens (strain ATCC 53774 / DSM 7210 / GS-15): trpF, N-(5'-phosphoribosyl)anthranilate isomerase (Q39SQ9; by sequence model)
- Geobacter sp. (strain M21): trpF, N-(5'-phosphoribosyl)anthranilate isomerase (C6DYM2; by sequence model)
- Geobacter sulfurreducens (strain ATCC 51573 / DSM 12127 / PCA): trpF, N-(5'-phosphoribosyl)anthranilate isomerase (Q74AH7; by sequence model)
- Geotalea daltonii (strain DSM 22248 / JCM 15807 / FRC-32) (Geobacter daltonii): trpF, N-(5'-phosphoribosyl)anthranilate isomerase (B9M5M0; by sequence model)
- Geotalea uraniireducens (strain Rf4) (Geobacter uraniireducens): trpF, N-(5'-phosphoribosyl)anthranilate isomerase (A5GES5; by sequence model)
- Gillisella ampelina (strain ATCC BAA-846 / DSM 112012 / S4) (Agrobacterium vitis): trpF, N-(5'-phosphoribosyl)anthranilate isomerase (B9JXV5; by sequence model)
- Gloeobacter violaceus (strain ATCC 29082 / PCC 7421): trpF, N-(5'-phosphoribosyl)anthranilate isomerase (Q7NML1; by sequence model)
- Gloeothece citriformis (strain PCC 7424) (Cyanothece sp. (strain PCC 7424)): trpF, N-(5'-phosphoribosyl)anthranilate isomerase (B7KC08; by sequence model)
- Granulibacter bethesdensis (strain ATCC BAA-1260 / CGDNIH1): trpF, N-(5'-phosphoribosyl)anthranilate isomerase (Q0BQI7; by sequence model)
- Haemophilus influenzae (strain ATCC 51907 / DSM 11121 / KW20 / Rd): trpC, Tryptophan biosynthesis protein TrpCF (P46451)
- Hahella chejuensis (strain KCTC 2396): trpF, N-(5'-phosphoribosyl)anthranilate isomerase (Q2SJD2; by sequence model)
- Halalkalibacterium halodurans (strain ATCC BAA-125 / DSM 18197 / FERM 7344 / JCM 9153 / C-125) (Bacillus halodurans): trpF, N-(5'-phosphoribosyl)anthranilate isomerase (Q9KCB1; by sequence model)
- Haloarcula marismortui (strain ATCC 43049 / DSM 3752 / JCM 8966 / VKM B-1809) (Halobacterium marismortui): trpF, N-(5'-phosphoribosyl)anthranilate isomerase (Q5V212; by sequence model)
- Halobacterium salinarum (strain ATCC 29341 / DSM 671 / R1): trpF, N-(5'-phosphoribosyl)anthranilate isomerase (B0R621; by sequence model)
- Halobacterium salinarum (strain ATCC 700922 / JCM 11081 / NRC-1) (Halobacterium halobium): trpF, N-(5'-phosphoribosyl)anthranilate isomerase (Q9HPG4)
- Haloferax volcanii (strain ATCC 29605 / DSM 3757 / JCM 8879 / NBRC 14742 / NCIMB 2012 / VKM B-1768 / DS2) (Halobacterium volcanii): trpF, N-(5'-phosphoribosyl)anthranilate isomerase (P52563)
- Halorhodospira halophila (strain DSM 244 / SL1) (Ectothiorhodospira halophila (strain DSM 244 / SL1)): trpF, N-(5'-phosphoribosyl)anthranilate isomerase (A1WY07; by sequence model)
- Halorubrum lacusprofundi (strain ATCC 49239 / DSM 5036 / JCM 8891 / ACAM 34): trpF, N-(5'-phosphoribosyl)anthranilate isomerase (B9LQ97; by sequence model)
- Helicobacter pylori (strain ATCC 700392 / 26695) (Campylobacter pylori): trpC, Tryptophan biosynthesis protein TrpCF (O25867)
- Helicobacter pylori (strain J99 / ATCC 700824) (Campylobacter pylori J99): trpC, Tryptophan biosynthesis protein TrpCF (Q9ZJU8)
- Herminiimonas arsenicoxydans: trpF, N-(5'-phosphoribosyl)anthranilate isomerase (A4G4G1; by sequence model)
- Hyphomonas neptunium (strain ATCC 15444): trpF, N-(5'-phosphoribosyl)anthranilate isomerase (Q0BWJ4; by sequence model)
- Jannaschia sp. (strain CCS1): trpF, N-(5'-phosphoribosyl)anthranilate isomerase (Q28LA8; by sequence model)
- Kluyveromyces lactis (strain ATCC 8585 / CBS 2359 / DSM 70799 / NBRC 1267 / NRRL Y-1140 / WM37) (Yeast) (Candida sphaerica): TRP1, N-(5'-phosphoribosyl)anthranilate isomerase (P13997)
- Komagataella pastoris (Yeast) (Pichia pastoris): TRP1, N-(5'-phosphoribosyl)anthranilate isomerase (O13504)
- Lachnoclostridium phytofermentans (strain ATCC 700394 / DSM 18823 / ISDg) (Clostridium phytofermentans): trpF, N-(5'-phosphoribosyl)anthranilate isomerase (A9KL42; by sequence model)
- Lacticaseibacillus casei (Lactobacillus casei): trpF, N-(5'-phosphoribosyl)anthranilate isomerase (P17218)
- Lacticaseibacillus casei (strain BL23) (Lactobacillus casei): trpF, N-(5'-phosphoribosyl)anthranilate isomerase (B3W6W7; by sequence model)
- Lacticaseibacillus paracasei (strain ATCC 334 / BCRC 17002 / CCUG 31169 / CIP 107868 / KCTC 3260 / NRRL B-441) (Lactobacillus paracasei): trpF, N-(5'-phosphoribosyl)anthranilate isomerase (Q03CY2; by sequence model)
- Lactiplantibacillus plantarum (strain ATCC BAA-793 / NCIMB 8826 / WCFS1) (Lactobacillus plantarum): trpF, N-(5'-phosphoribosyl)anthranilate isomerase (Q88WI1; by sequence model)
- Lactococcus lactis subsp. lactis (strain IL1403) (Streptococcus lactis): trpF, N-(5'-phosphoribosyl)anthranilate isomerase (Q02002)
- Legionella pneumophila (strain Corby): trpF, N-(5'-phosphoribosyl)anthranilate isomerase (A5IBF6; by sequence model)
- Legionella pneumophila (strain Lens): trpF, N-(5'-phosphoribosyl)anthranilate isomerase (Q5WX33; by sequence model)
- Legionella pneumophila (strain Paris): trpF, N-(5'-phosphoribosyl)anthranilate isomerase (Q5X5Q3; by sequence model)
- Legionella pneumophila subsp. pneumophila (strain Philadelphia 1 / ATCC 33152 / DSM 7513): trpF, N-(5'-phosphoribosyl)anthranilate isomerase (Q5ZVY5; by sequence model)
- Leptospira borgpetersenii serovar Hardjo-bovis (strain JB197): trpF, N-(5'-phosphoribosyl)anthranilate isomerase (Q04RT3; by sequence model)
- Leptospira borgpetersenii serovar Hardjo-bovis (strain L550): trpF, N-(5'-phosphoribosyl)anthranilate isomerase (Q051T8; by sequence model)
- Leptospira interrogans serogroup Icterohaemorrhagiae serovar Lai (strain 56601): trpF, N-(5'-phosphoribosyl)anthranilate isomerase (Q8F495; by sequence model)
- Leptospira interrogans serogroup Icterohaemorrhagiae serovar copenhageni (strain Fiocruz L1-130): trpF, N-(5'-phosphoribosyl)anthranilate isomerase (Q72RH2; by sequence model)
- Leptothrix cholodnii (strain ATCC 51168 / LMG 8142 / SP-6) (Leptothrix discophora (strain SP-6)): trpF, N-(5'-phosphoribosyl)anthranilate isomerase (B1XY47; by sequence model)
- Lipomyces starkeyi (Oleaginous yeast): TRP1, N-(5'-phosphoribosyl)anthranilate isomerase (Q01128)
- Listeria innocua serovar 6a (strain ATCC BAA-680 / CLIP 11262): trpF, N-(5'-phosphoribosyl)anthranilate isomerase (Q92B80; by sequence model)
- Listeria monocytogenes serotype 4a (strain HCC23): trpF, N-(5'-phosphoribosyl)anthranilate isomerase (B8DHB3; by sequence model)
- Listeria monocytogenes serotype 4b (strain CLIP80459): trpF, N-(5'-phosphoribosyl)anthranilate isomerase (C1KVS6; by sequence model)
- Listeria monocytogenes serotype 4b (strain F2365): trpF, N-(5'-phosphoribosyl)anthranilate isomerase (Q71Z39; by sequence model)
- Listeria monocytogenes serovar 1/2a (strain ATCC BAA-679 / EGD-e): trpF, N-(5'-phosphoribosyl)anthranilate isomerase (Q8Y6Q5; by sequence model)
- Listeria welshimeri serovar 6b (strain ATCC 35897 / DSM 20650 / CCUG 15529 / CIP 8149 / NCTC 11857 / SLCC 5334 / V8): trpF, N-(5'-phosphoribosyl)anthranilate isomerase (A0AJ81; by sequence model)
- Magnetococcus marinus (strain ATCC BAA-1437 / JCM 17883 / MC-1): trpF, N-(5'-phosphoribosyl)anthranilate isomerase (A0LA38; by sequence model)
- Maricaulis maris (strain MCS10) (Caulobacter maris): trpF, N-(5'-phosphoribosyl)anthranilate isomerase (Q0ATJ7; by sequence model)
- Maridesulfovibrio salexigens (strain ATCC 14822 / DSM 2638 / NCIMB 8403 / VKM B-1763) (Desulfovibrio salexigens): trpF, N-(5'-phosphoribosyl)anthranilate isomerase (C6C1D3; by sequence model)
- Marinobacter nauticus (strain ATCC 700491 / DSM 11845 / VT8) (Marinobacter aquaeolei): trpF, N-(5'-phosphoribosyl)anthranilate isomerase (A1U0X4; by sequence model)
- Marinomonas sp. (strain MWYL1): trpF, N-(5'-phosphoribosyl)anthranilate isomerase (A6VWY4; by sequence model)
- Mesorhizobium japonicum (strain LMG 29417 / CECT 9101 / MAFF 303099) (Mesorhizobium loti (strain MAFF 303099)): trpF, N-(5'-phosphoribosyl)anthranilate isomerase (Q98CN8; by sequence model)
- Methanocaldococcus jannaschii (strain ATCC 43067 / DSM 2661 / JAL-1 / JCM 10045 / NBRC 100440) (Methanococcus jannaschii): trpF, N-(5'-phosphoribosyl)anthranilate isomerase (Q57893)
- Methanocella arvoryzae (strain DSM 22066 / NBRC 105507 / MRE50): trpF, N-(5'-phosphoribosyl)anthranilate isomerase (Q0W628; by sequence model)
- Methanococcus aeolicus (strain ATCC BAA-1280 / DSM 17508 / OCM 812 / Nankai-3): trpF, N-(5'-phosphoribosyl)anthranilate isomerase (A6UW24; by sequence model)
- Methanococcus maripaludis (strain C5 / ATCC BAA-1333): trpF, N-(5'-phosphoribosyl)anthranilate isomerase (A4FXH5; by sequence model)
- Methanococcus maripaludis (strain C6 / ATCC BAA-1332): trpF, N-(5'-phosphoribosyl)anthranilate isomerase (A9AAU4; by sequence model)
- Methanococcus maripaludis (strain C7 / ATCC BAA-1331): trpF, N-(5'-phosphoribosyl)anthranilate isomerase (A6VFU0; by sequence model)
- Methanococcus maripaludis (strain DSM 14266 / JCM 13030 / NBRC 101832 / S2 / LL): trpF, N-(5'-phosphoribosyl)anthranilate isomerase (Q6LYI7; by sequence model)
- Methanococcus vannielii (strain ATCC 35089 / DSM 1224 / JCM 13029 / OCM 148 / SB): trpF, N-(5'-phosphoribosyl)anthranilate isomerase (A6UP16; by sequence model)
- Methanococcus voltae: trpF, N-(5'-phosphoribosyl)anthranilate isomerase (P14718)
- Methanopyrus kandleri (strain AV19 / DSM 6324 / JCM 9639 / NBRC 100938): trpF, N-(5'-phosphoribosyl)anthranilate isomerase (Q8TXZ9; by sequence model)
